MNXR119984: lipid IVA palmitoyltransferase

Reaction: a 1-lysophosphatidylcholine + lipid IIB = lipid IIA + a 1-hexadecanoyl-2-acyl-sn-glycero-3-phosphocholine
Not balanced or not checked.
Compounds:
- a 1-lysophosphatidylcholine (MNXM1108089; metacycM:2-Acylglycero-Phosphocholines), C9H19NO7P*, charge 0, SMILES [*]C(=O)O[C@H](CO)COP(=O)([O-])OCC[N+](C)(C)C
- lipid IIB (MNXM728873; metacycM:CPD-17524), C89H167N3O27P2, charge -2, SMILES CCCCCCCCCCCCCCCC(=O)O[C@H](CCCCCCCCCCC)CC(=O)N[C@H]1[C@@H](OP(=O)([O-])[O-])O[C@H](CO[C@@H]2O[C@H](CO)[C@@H](OP(=O)([O-])O[C@H]3OC[C@H]([NH3+])[C@H](O)[C@H]3O)[C@H](OC(=O)C[C@H](O)CCCCCCCCCCC)[C@H]2NC(=O)C[C@H](O)CCCCCCCCCCC)[C@@H](O)[C@@H]1OC(=O)C[C@H](O)CCCCCCCCCCC
- lipid IIA (MNXM727330; metacycM:CPD-13350), C73H137N3O26P2, charge -2, SMILES CCCCCCCCCCC[C@@H](O)CC(=O)N[C@H]1[C@H](OC[C@H]2O[C@H](OP(=O)([O-])[O-])[C@H](NC(=O)C[C@H](O)CCCCCCCCCCC)[C@@H](OC(=O)C[C@H](O)CCCCCCCCCCC)[C@@H]2O)O[C@H](CO)[C@@H](OP(=O)([O-])O[C@H]2OC[C@H]([NH3+])[C@H](O)[C@H]2O)[C@@H]1OC(=O)C[C@H](O)CCCCCCCCCCC
- a 1-hexadecanoyl-2-acyl-sn-glycero-3-phosphocholine (MNXM727588; chebi:77369), C25H49NO8P*, charge 0, SMILES [*]C(=O)O[C@H](COC(=O)CCCCCCCCCCCCCCC)COP(=O)([O-])OCC[N+](C)(C)C
EC numbers: 2.3.1.251 (lipid IVA palmitoyltransferase)

The same reaction in each source database:
- MetaCyc RXN-16274: a 1-palmitoyl-2-acyl-sn-glycero-3-phosphocholine + lipid IIA => a 1-lysophosphatidylcholine + lipid IIB
